RHEA:85855: tert-butylisonitrile + H2O + H(+) = tert-butylamine + CO

Left side:
- tert-butylisonitrile: CHEBI:235305; formula C5H9N, charge 0; SMILES [C-]#[N+]C(C)(C)C
- H2O [water]: CHEBI:15377; formula H2O, charge 0; SMILES O
- H(+) [hydron]: CHEBI:15378; formula H, charge 1; SMILES [H+]
Right side:
- tert-butylamine [tert-butylammonium]: CHEBI:224366; formula C4H12N, charge 1; SMILES CC(C)(C)[NH3+]
- CO [carbon monoxide]: CHEBI:17245; formula CO, charge 0; SMILES [C-]#[O+]
Reaction SMILES (left to right): [C-]#[N+]C(C)(C)C.[H]O[H].[H+]>>CC(C)(C)[NH3+].[C-]#[O+]
Status: approved, chemically balanced.

Enzymes curated in Swiss-Prot (1 proteins, 1 organisms):
- Rhodococcus erythropolis (Arthrobacter picolinophilus): nthA, Iron-containing nitrile hydratase subunit alpha (P13448; physiological direction left-to-right; experimental; PMID:18948265)

Literature: PMID:18804061, PMID:18948265
